Drug: Linazolast (JAN)
KEGG drug D09850

[Properties]
Formula: C35H40N2O6
Exact mass: 584.2886
Mol weight: 584.70

[Efficacy]
Anti-inflammatory, Arachidonate 5-lipoxygenase inhibitor

[Targets]
ALOX5

[Classification]
Target-based classification of drugs > Enzymes > Oxidoreductases (EC1) > Dioxygenases > ALOX5

[Cross-references]
CAS: 110501-66-1
PubChem: 124490589
